Organism: Caenorhabditis elegans
Source: Phospho.ELM

Substrates and sites (1):
- slo-1 (BK channel;Calcium-activated potassium channel slo-1): T425 ELEGLFKRHFTKVEFFTGTVM; PMID 17898212

Kinase or kinase group: unc-43 Caeel
